MNXR154122: Oxidation of gliclazide to 7-beta-OH-gliclazide in hepatocytes

Reaction: N-((5-hydroxyhexahydrocyclopenta[c]pyrrol-2(1H)-yl)carbamoyl)-4-methylbenzenesulfonamide (MNXM118569) + NADP(+) (MNXM5) + H2O (WATER) = H(+) (MNXM1) + gliclazide (MNXM55072) + O2 (MNXM735438) + NADPH (MNXM738702)
Mass and charge balanced.

The same reaction in each source database:
- BiGG 7BHGLZhr (Oxidation of gliclazide to 7-beta-OH-gliclazide in hepatocytes): H2O H2O + Nicotinamide adenine dinucleotide phosphate + 7-beta-OH-gliclazide = H+ + Nicotinamide adenine dinucleotide phosphate - reduced + O2 O2 + Gliclazide
- VMH 7BHGLZhr: O2 + h + Nicotinamide adenine dinucleotide phosphate - reduced + Gliclazide => Water + Nicotinamide adenine dinucleotide phosphate + 7-beta-OH-gliclazide
